Organism: Homo sapiens

Regulation collected from pathway and interaction resources:
- CDK2 (Cyclin-dependent kinase 2) inhibits [this gene product] [PhosphoSite, REACH, RLIMS-P, SIGNOR, Sparser, Wang, iPTMnet; PMID 18784074, 23264496, 24184507, 26119819, 28911860, 32205367, 32798464, 22829544, 26877237, 31611795, 35053380]
- RXRA (Retinoic acid receptor RXR-alpha) activates [this gene product] [BioGRID, HINT, HPRD, Lit-BM-17, SPIKE, SignaLink3; PMID 22976785, 26855179, 23160820, 23602807, 15604093, 9489701, 9727070, 16189514, 10908304, 23331499]
- HNF4A (Hepatocyte nuclear factor 4-alpha) acts on [this gene product] [HINT, Lit-BM-17, SPIKE; PMID 15331348, 16455805, 18305375]
- NR0B2 (Nuclear receptor subfamily 0 group B member 2) activates (majority of sources) or inhibits [this gene product] [Lit-BM-17, SIGNOR, SignaLink3; PMID 16455805, 12805410, 23331499]
- PRKCA (Protein kinase C alpha type) acts on [this gene product] [PhosphoSite, iPTMnet; PMID 19617467, 22829544, 26534988]
- VRK1 (Serine/threonine-protein kinase VRK1) acts on [this gene product] [PhosphoSite, REACH, RLIMS-P, Sparser; PMID 28911860, 32266931]
- CAMK2A (Calcium/calmodulin-dependent protein kinase type II subunit alpha) acts on [this gene product] [PhosphoSite; PMID 25074870]
- CDK5 (Cyclin-dependent kinase 5) inhibits [this gene product] [SIGNOR; PMID 20553580]
- FOXO1 (Forkhead box protein O1) activates [this gene product] [SPIKE; PMID 17684529]
- Signalling regulators without a cited paper, each acts on [this gene product]: CYP11A1+FDX1+FDX2+FDXR, CYP19A1, HSD17B1, UBASH3B [CellChatDB, CellPhoneDB]
- Signalling regulators without a cited paper, each activates [this gene product]: CYP24A1, CYP3A4, DBP, NR3C1, TPSAB1 [Wang]
- HNF4A (Hepatocyte nuclear factor 4-alpha) induces transcription of [this gene product] [ARACNe-GTEx, DoRothEA-A, ExTRI, HTRI, HTRIdb, PAZAR, TFe, TRRUST, DoRothEA confidence A; PMID 12601364, 12774017, 15331348, 18305375]
- NR3C1 (Glucocorticoid receptor) induces transcription of [this gene product] [ExTRI, GEREDB, NTNU.Curated, TRRUST, DoRothEA confidence D; PMID 12815172, 18332045, 19956653]
- NR1H4 (Bile acid receptor) induces transcription of [this gene product] [ARACNe-GTEx, GEREDB, TRRUST, DoRothEA confidence A; PMID 16682417, 21476904]
- AR (Androgen receptor) regulates transcription of [this gene product] [HTRIdb; PMID 20610535]
- CDX2 (Homeobox protein CDX-2) induces transcription of [this gene product] [ExTRI, NTNU.Curated; PMID 22815676]
- CTNNB1 (Catenin beta-1) induces transcription of [this gene product] [Pavlidis2021; PMID 25265064]
- DR1 (Protein Dr1) induces transcription of [this gene product] [TRRUST, DoRothEA confidence D; PMID 18305375]
- ETS1 (Protein C-ets-1) induces transcription of [this gene product] [Pavlidis2021; PMID 25265064]
- HNF1A (Hepatocyte nuclear factor 1-alpha) induces transcription of [this gene product] [ExTRI, NTNU.Curated; PMID 14586772]
- LEF1 (Lymphoid enhancer-binding factor 1) induces transcription of [this gene product] [Pavlidis2021; PMID 25265064]
- NCOR2 (Nuclear receptor corepressor 2) induces transcription of [this gene product] [TRRUST; PMID 16219912]
- PAX5 (Paired box protein Pax-5) induces transcription of [this gene product] [Pavlidis2021; PMID 25265064]
- PPARA (Peroxisome proliferator-activated receptor alpha) induces transcription of [this gene product] [ExTRI, NTNU.Curated; PMID 16243957]
- PROX1 (Prospero homeobox protein 1) represses transcription of [this gene product] [TRRUST, DoRothEA confidence D; PMID 22023334]
- SPI1 (Transcription factor PU.1) induces transcription of [this gene product] [Pavlidis2021; PMID 25265064]
- TP73 (Tumor protein p73) regulates transcription of [this gene product] [HTRIdb; PMID 21245298]
- hsa-miR-148a targets the mRNA of [this gene product] [miRTarBase, miRecords; PMID 18268015, 35276090]
- hsa-miR-18a-5p targets the mRNA of [this gene product] [miRTarBase; PMID 28408657, 31998607]
- hsa-miR-30c-1* targets the mRNA of [this gene product] [miRTarBase; PMID 27085140]
- Small molecules without a cited paper, each acts on [this gene product]: 10113978, 126941, 13342, 148124, 216239, 2733526, 31703, 3397, 36314, 3690, 448537, 5284616, 5329102, 5743, 5978, 82146 [CancerDrugsDB]
- Phosphorylation at Ser114 by CDK2 [PhosphoSite]
- Phosphorylation at Thr133 by CDK2 [PhosphoSite]
- Phosphorylation at Thr135 by CDK2 [PhosphoSite]
- Phosphorylation at Ser153 by CDK2 [PhosphoSite]
- Phosphorylation at Ser167 by CDK2 [PhosphoSite]
- Phosphorylation at Thr172 by CDK2 [PhosphoSite]
- Phosphorylation at Thr174 by CDK2 [PhosphoSite]
- Phosphorylation at Ser200 by CDK2 [PhosphoSite]
- Phosphorylation at Ser206 by CDK2 [PhosphoSite]
- Phosphorylation at Ser239 by CDK2 [PhosphoSite]
- Phosphorylation at Thr290 by CAMK2A [PhosphoSite]
- Phosphorylation at Ser350 by CDK2 [PhosphoSite, REACH, RLIMS-P, SIGNOR, Sparser; PMID 22829544, 24184507, 26877237, 31611795, 35053380]; VRK1 [PhosphoSite, REACH, RLIMS-P, Sparser; PMID 28911860, 32266931]
- Phosphorylation at Ser389 by CDK2 [PhosphoSite]
- Phosphorylation at Thr408 by PRKCA [PhosphoSite]
- Binding partners, no direction known: NCOA1 [BioGRID, HINT, HPRD, IntAct, Lit-BM-17; PMID 12909012, 18096694, 19171678, 12072427, 15331348, 16455805, 17429319, 23160820, 23602807, 26291341, 28963450, 38084912, 15604093]; NCOR2 [BioGRID, HINT, HPRD, Lit-BM-17; PMID 16144941, 12072427, 16219912]; [this gene product] [HINT, HPRD; PMID 12909012, 17215127, 23602807, 25579995, 26291341, 28963450, 30146095, 31525968, 32160459, 36848571, 38084912]; PPARGC1A [HINT, HPRD, Lit-BM-17; PMID 15322103, 15331348, 16455805, 15604093]; RXRB [HPRD, SPIKE; PMID 15604093, 9727070, 16189514]

Intercellular roles and location: intracellular, receptor
SignaLink pathways: Nuclear hormone receptor

Target: NR1I2
Identifier: O75469
Protein name: Nuclear receptor subfamily 1 group I member 2